RBM42: innate immunity interactions
Curated in InnateDB. Organism: Homo sapiens.

- APP physically associates with RBM42 (physical association). protein array, PMID 21832049